CMP-3-deoxy-D-manno-octulosonate biosynthesis in Yersinia pestis

Class: Nucleotide-sugar biosynthesis

Sub-pathway: CMP-3-deoxy-D-manno-octulosonate from 3-deoxy-D-manno-octulosonate and CTP
Step 1 of 1: 3-deoxy-manno-octulosonate cytidylyltransferase, gene kdsB (YPO1400), UniProt Q8ZGA4, EC 2.7.7.38
  3-deoxy-alpha-D-manno-oct-2-ulosonate + CTP = CMP-3-deoxy-beta-D-manno-octulosonate + diphosphate [RHEA:23448]
  Location: Cytoplasm
  Function: Activates KDO (a required 8-carbon sugar) for incorporation into bacterial lipopolysaccharide in Gram-negative bacteria.
  Evidence for the pathway: by sequence model
